Reaction: aeruginosin B (MNXM1371670) [side 1] + H(+) (MNXM1) [side 1] + ADP (MNXM40333) [side 1] + phosphate (MNXM9) [side 1] = aeruginosin B (MNXM1371670) [side 2] + ATP (MNXM3) [side 1] + H2O (WATER) [side 1]
Mass and charge balanced. Transport between compartments.
Compounds:
- aeruginosin B (MNXM1371670; seedM:cpd22676), C14H10N3O5S, charge -1, SMILES CN1C2=CC(=[NH2+])C=CC2=NC2=C(C(=O)[O-])C=C(S(=O)(=O)[O-])C=C21
- H(+) (MNXM1; mnx:PROTON), H, charge 1, SMILES [H+]
- ADP (MNXM40333; chebi:456216), C10H12N5O10P2, charge -3, SMILES NC1=NC=NC2=C1N=CN2[C@@H]1O[C@H](COP(=O)([O-])OP(=O)([O-])[O-])[C@@H](O)[C@H]1O
- phosphate (MNXM9; chebi:43474), HO4P, charge -2, SMILES [H]OP(=O)([O-])[O-]
- ATP (MNXM3; chebi:30616), C10H12N5O13P3, charge -4, SMILES NC1=NC=NC2=C1N=CN2[C@@H]1O[C@H](COP(=O)([O-])OP(=O)([O-])OP(=O)([O-])[O-])[C@@H](O)[C@H]1O
- H2O (WATER; mnx:WATER), H2O, charge 0, SMILES [H]O[H]

The same reaction in each source database:
- ModelSEED: H2O [inside] + ATP [inside] + aeruginosin B [outside] = ADP [inside] + Phosphate [inside] + H+ [inside] + aeruginosin B [inside]

Names: oligopeptide-transporting ATPase; 3.6.3.23-RXN.ce.metaexp.CPD-10422_CPD-10422; ATP phosphohydrolase (oligopeptide-importing); oligopeptide permease
EC numbers: 3.6.3.23 (Transferred entry: 7.4.2.6)
Source identifiers: ModelSEED rxn18631
MetaNetX MNXR174944
